BET1L: pathway-derived functional interactions
Reactome functional interaction network. Organism: Homo sapiens.

BET1L is acted on by [activation] RAB33B.
BET1L is functionally linked, without direction, to [same complex, shared input] ANK1, ANK2, ANK3, ARCN1, BET1, CD55, CD59, COG1, COG2, COG3, COG4, COG5, COG6, COG7, COG8, COPA, COPB1, COPB2, COPE, COPG1, COPG2, COPZ1, COPZ2, CUX1, FOLR1, GOLGA2, GOLGA5, GOLGB1, GOLIM4, GORASP1, GOSR1, INS, KDELR1, NAPA, NSF, RAB1B, SPTA1, SPTAN1, SPTB, SPTBN1, SPTBN2, SPTBN4, SPTBN5, TMED10, TMED2, TMED3, TMED7, TMED9, TMEM115, USO1, YKT6.
BET1L is functionally linked, without direction, to [same complex] STX5.